Pathway figure: Nephron development and cell lineages
Paper: Advances in early kidney specification, development and patterning. Gregory R. Dressler. Development. 2009 Dec 1;136(23):3863-3874. PMC2778737, Fig. 4
Possible Homo sapiens genes, matched automatically to the figure's text: FOXD1, SIX2, RET, WNT11, CITED1, WNT4, TLE4

Caption: Nephron development and cell lineages. Invasion of the metanephric mesenchyme (green, MM) by the ureteric bud (purple, UB) provides inductive signals that initiate nephrogenesis. (A) UB invasion induces MM cells to condense around the UB tips at E11.5 of mouse development. These so-called cap mesenchymal cells express a unique combination of markers (Six2, Gdnf, Cited1) and define a stem cell population. (B) Cap mesenchyme polarizes into a primitive epithelial sphere, the renal vesicle, coincident with the expression of additional markers, such as Wnt4 and Pax8. Cells in the metanephric mesenchyme that do not aggregate at the bud tips express Foxd1and the retinoic acid receptors (RARs) and mark the stromal population. (C) The renal vesicle fuses to the ureteric stalk, which forms the collecting ducts, and generates an S-shaped body with a proximal and distal cleft. The more proximal cleft is infiltrated by endothelial cells and forms the glomerular tuft. The proximal portion of the S-shaped body activates the Notch pathway, as seen by the presence of the cleaved Notch intracellular domain (ICD). (D) The nephron begins to take shape as glomerular development proceeds and the more proximal tubules elongate and grow towards the medulla to form the descending and ascending limbs of the loop of Henle. (E) Notch signaling is essential for the proximodistal patterning of the nephron, as Notch2 mutations delete all proximal cell types and structures ().
